L-valine biosynthesis in Aquifex aeolicus (strain VF5)

Class: Amino-acid biosynthesis

Sub-pathway: L-valine from pyruvate
Step 1 of 4: Acetolactate synthase small subunit, gene ilvH (aq_1851), UniProt O67703, EC 2.2.1.6
  2 pyruvate + H(+) = (2S)-2-acetolactate + CO2 [RHEA:25249]
Step 2 of 4: Ketol-acid reductoisomerase (NADP(+)), gene ilvC (aq_1245), UniProt O67289, EC 1.1.1.86
  (2R)-2,3-dihydroxy-3-methylbutanoate + NADP(+) = (2S)-2-acetolactate + NADPH + H(+) [RHEA:22068]
  (2R,3R)-2,3-dihydroxy-3-methylpentanoate + NADP(+) = (S)-2-ethyl-2-hydroxy-3-oxobutanoate + NADPH + H(+) [RHEA:13493]
  Cofactors: Mg(2+)
  Evidence for the pathway: by sequence model
Step 3 of 4: Dihydroxy-acid dehydratase, gene ilvD (aq_837), UniProt O67009, EC 4.2.1.9
  (2R)-2,3-dihydroxy-3-methylbutanoate => 3-methyl-2-oxobutanoate + H2O [RHEA:24809]
  (2R,3R)-2,3-dihydroxy-3-methylpentanoate => (S)-3-methyl-2-oxopentanoate + H2O [RHEA:27694]
  Cofactors: [2Fe-2S] cluster, Mg(2+)
  Function: Functions in the biosynthesis of branched-chain amino acids. Catalyzes the dehydration of (2R,3R)-2,3-dihydroxy-3-methylpentanoate (2,3-dihydroxy-3-methylvalerate) into 2-oxo-3-methylpentanoate (2-oxo-3-methylvalerate) and of (2R)-2,3-dihydroxy-3-methylbutanoate (2,3-dihydroxyisovalerate) into 2-oxo-3-methylbutanoate (2-oxoisovalerate), the penultimate precursor to L-isoleucine and L-valine, respectively.
  Evidence for the pathway: by sequence model
Step 4 of 4: Probable branched-chain-amino-acid aminotransferase, gene ilvE (aq_1893), UniProt O67733, EC 2.6.1.42
  L-leucine + 2-oxoglutarate = 4-methyl-2-oxopentanoate + L-glutamate [RHEA:18321]
  L-isoleucine + 2-oxoglutarate = (S)-3-methyl-2-oxopentanoate + L-glutamate [RHEA:24801]
  L-valine + 2-oxoglutarate = 3-methyl-2-oxobutanoate + L-glutamate [RHEA:24813]
  Cofactors: pyridoxal 5'-phosphate
